Curated chemical-gene interactions, Comparative Toxicogenomics Database
Organism: Mus musculus

The compound results in increased expression of mRNA:
- Amh, Cldn11, Cyp19a1, Ddx3y, Eif1ax, Gja1, Il1b, Nos2, Ptgs2, Tgfb3, Tnf (PMID 29069489)
- Aldoa, Bax, Slco1a1 (PMID 29722875)

The compound results in increased expression of protein:
- Aldoa, Slco1a1 (PMID 29722875)
- Bax, Casp3 (PMID 29069489)

The compound results in decreased expression of mRNA:
- Cyp1a2, Fmo1 (PMID 29722875)

The compound results in decreased expression of protein:
- Cyp1a2, Fmo1 (PMID 29722875)

Effects on cell and tissue processes:
- the compound results in increased negative regulation of mitochondrion organization, in Liver, Mitochondria, Liver (PMID 29722875)
- the compound results in increased positive regulation of apoptotic process, in Testis, Germ Cells (PMID 29069489)
- the compound results in increased positive regulation of apoptotic process, in Liver (PMID 29722875)
- the compound results in increased positive regulation of inflammatory response, in Liver (PMID 29722875)
- the compound results in increased production of molecular mediator involved in inflammatory response, in Testis (PMID 29069489)
- the compound affects regulation of superoxide dismutase activity, in Testis (PMID 29069489)
- the compound results in decreased spermatogenesis, in Testis (PMID 29069489)
- the compound results in decreased superoxide dismutase activity, in Testis (PMID 29069489)

Compound: tin sulfide (MeSH C078041)
